benzothiazole
Bos taurus, Comparative Toxicogenomics Database, MeSH C005465

Interactions in context:
- benzothiazole promotes the reaction [gamma-Aminobutyric Acid results in increased activity of [GABRA1 protein binds to GABRB1 protein]] (PMID 14664509)
